A compound

## Properties
Formula: C19H26N2O
Exact mass: 298.2045
Mol weight: 298.42

The compound described above: Geissoschizoline
KEGG compound C09197
Also called: (16alpha)-Curan-17-ol

## Cross-references
CAS: 18397-07-4
PubChem: 11389
KNApSAcK: C00001731
NIKKAJI: J16.140C
